Organism: Pseudomonas aeruginosa PAO1
General function: Involved in 3-hydroxyisobutyrate dehydrogenase activity
Specific function: (R)-glycerate + NAD(P)(+) = 2-hydroxy-3- oxopropanoate + NAD(P)H

Metabolites
Glyceric acid; Hydrogen ion; NAD; NADH; NADP; NADPH; Tartronate semialdehyde

Gene Ontology
Function: 2-hydroxy-3-oxopropionate reductase activity; 3-hydroxyisobutyrate dehydrogenase activity; binding; catalytic activity; coenzyme binding; cofactor binding; oxidoreductase activity; oxidoreductase activity, acting on CH-OH group of donors; oxidoreductase activity, acting on the CH-OH group of donors, NAD or NADP as acceptor; phosphogluconate dehydrogenase (decarboxylating) activity
Process: alcohol metabolic process; branched chain family amino acid metabolic process; cellular aldehyde metabolic process; cellular amino acid and derivative metabolic process; cellular amino acid metabolic process; cellular metabolic process; glucose catabolic process; glucose metabolic process; glyoxylate metabolic process; hexose metabolic process; metabolic process; monosaccharide metabolic process; oxidation reduction; pentose-phosphate shunt; small molecule metabolic process; valine metabolic process

Protein: 2-hydroxy-3-oxopropionate reductase_ (glxR, PA1500); also called Tartronate semialdehyde reductase, TSAR